# G13073 + H2O <=> G01391 + N-Acetyl-D-glucosamine 6-sulfate
KEGG reaction R07810

[Equation]
G13073 + H2O <=> G01391 + N-Acetyl-D-glucosamine 6-sulfate

[Compounds]
H2O (C00001, H2O)
N-Acetyl-D-glucosamine 6-sulfate (C04132, C8H15NO9S)

[Pathways]
Glycosaminoglycan degradation (map00531)
Metabolic pathways (map01100)

[Modules]
Keratan sulfate degradation (M00079)

[Enzymes]
beta-N-acetylhexosaminidase (EC 3.2.1.52)

[Orthologs]
hexosaminidase (HEXA_B, K12373): human HEXA, HEXB; Arabidopsis HEXO2, HEXO3, HEXO1
